RUFY1 (RUN and FYVE domain containing 1)
Signalling relations curated in SPIKE. Organism: Homo sapiens.

- Upstream: ATM regulates (effect not stated) RUFY1 by phosphorylation [Matsuoka 2007, PMID 17525332]
- Interacts with: BMX (IP) [PMID 16189514]